MNXR109556: R05408

Reaction: 2,6-dichlorohydroquinone (MNXM2466) + O2 (MNXM735438) + H2O (WATER) = 2-chloromaleylacetic acid (MNXM34930) + chloride (MNXM735978)
Mass and charge balanced.
EC numbers: 1.13.11.-

The same reaction in each source database:
- KEGG R05408: 2,6-Dichlorohydroquinone + Oxygen + H2O <=> 2-Chloromaleylacetate + Hydrochloric acid
- MetaCyc 26DICHDIOX-RXN: 2,6-dichlorohydroquinone + dioxygen + H2O => 2 H+ + 2-chloromaleylacetate + chloride
- ModelSEED rxn03708 (R05408): H2O + O2 + 2,6-Dichlorohydroquinone = 2 H+ + Cl- + 2-Chloromaleylacetate
- ModelSEED rxn17743 (26DICHDIOX-RXN.p): H2O + O2 + 2,6-Dichlorohydroquinone = 2 H+ + Cl- + 2-Chloromaleylacetate
